Mitochondrial pathway: Kynurenine metabolism
Species: Mus musculus
Database: MitoCarta3.0 (Rath et al. 2021, PMID:33174596)
Parent terms: is a Amino acid metabolism

Members (3):
- Got2 (glutamatic-oxaloacetic transaminase 2, mitochondrial): (inner membrane)
- Kmo (kynurenine 3-monooxygenase): (outer membrane)
- Kyat3 (kynurenine aminotransferase 3): (matrix)
